Curated chemical-gene interactions, Comparative Toxicogenomics Database
Organism: Homo sapiens

The compound affects the splicing of exon mutant form:
- DMD (PMID 32947786)

Interactions in context:
- [the compound affects the splicing of DMD exon mutant form] which results in increased expression of DMD protein (PMID 33285037, 33285037)

Compound: viltolarsen (MeSH C000654848)
